AMP biosynthesis via salvage pathway in Thermotoga neapolitana (strain ATCC 49049 / DSM 4359 / NBRC 107923 / NS-E)

Class: Purine metabolism

Sub-pathway: AMP from ADP
Step 1 of 1: Adenylate kinase, gene adk (CTN_1014), UniProt B9K8A7, EC 2.7.4.3
  AMP + ATP = 2 ADP [RHEA:12973]
  Location: Cytoplasm
  Evidence for the pathway: by sequence model

Sub-pathway: AMP from adenine
Step 1 of 1: Adenine phosphoribosyltransferase, gene apt (CTN_1207), UniProt B9K8V0, EC 2.4.2.7
  AMP + diphosphate = 5-phospho-alpha-D-ribose 1-diphosphate + adenine [RHEA:16609]
  Location: Cytoplasm
  Function: Catalyzes a salvage reaction resulting in the formation of AMP, that is energically less costly than de novo synthesis.
  Evidence for the pathway: by sequence model
